UQCRC1 (Homo sapiens): relations recorded in Comparative Toxicogenomics Database
Gene-to-gene relations here were derived automatically, often by joining two papers through a shared chemical. They need not mean that one gene acts on the other.

UQCRC1 has its expression controlled by HMOX1 [PMID 24041027]; NFE2L2 [PMID 24041027].
UQCRC1 has its state changed by AQP7 [PMID 11972053, 32406909]; AQP9 [PMID 11972053, 19341753, 32406909]; AS3MT [PMID 28537708, 32406909]; CTSL [PMID 23968587, 32406909]; GSTO1 [PMID 16930657, 32406909]; PNP [PMID 12928150, 19248796, 32406909]; SLCO1B1 [PMID 16479312, 32406909].
UQCRC1 is affected by 2-amino-14,16-dimethyloctadecan-3-ol [PMID 32044396]; 8-bromo-3',5'-cyclic GMP [PMID 24041027]; Arsenic [PMID 21514422]; Bisphenol B [PMID 34186270]; FR900359 [PMID 37730182]; LY294002 [PMID 24041027]; Resveratrol [PMID 24041027, 24365713]; Selenium [PMID 19244175]; Vitamin E [PMID 19244175]; acrolein [PMID 32699268]; acrylamide [PMID 32763439]; aflatoxin B1 [PMID 27153756]; alpha-pinene [PMID 32699268]; arsenite(3-) [PMID 32406909]; atrazine [PMID 22378314, 27114639]; benzo[a]pyrene [PMID 27901495]; bilirubin IXalpha [PMID 20196124]; bisphenol A [PMID 24909818, 28196854, 30099677, 33296240, 34186270, 37567409]; bisphenol F [PMID 34186270]; cadmium atom [PMID 35301059]; cisplatin [PMID 25450742]; cobalt dichloride [PMID 19376846]; cyclosporin A [PMID 20106945]; deoxynivalenol [PMID 33890134]; disodium selenite [PMID 18175754].
UQCRC1 is affected by doxorubicin [PMID 29803840]; isotretinoin [PMID 20436886]; ivermectin [PMID 32959892]; lead(0) [PMID 19921347]; ozone [PMID 32699268]; rotenone [PMID 18191903]; sodium arsenite [PMID 15725613, 23570992, 25879800]; sunitinib [PMID 31533062]; thapsigargin [PMID 22378314]; tunicamycin [PMID 22378314]; valproic acid [PMID 25979313, 29154799]; volatile organic compound [PMID 32699268]; zoledronic acid [PMID 28871336].
UQCRC1 is in a complex with G3BP1.